1,4-Dioxane: biotransformation pathway (enviPath, community package)

1,4-Dioxane is used as a stabilizer in chlorinated solvents. It is an emerging water contaminant known to cause respiratory tract and eye irritant. Furthermore, it is considered a possible human carcinogen, having been shown to be one in rats and guinea pigs. The main routes of human exposure are dermal contact, ingestion, and inhalation ([http://www.ncbi.nlm.nih.gov/pubmed/8713712|DeRosa et al., 1996]). Both P. dioxanivorans CB1190 and P. benzenivorans B5 contain putative dioxane monooxygenases induced by 1,4-dioxane or THF. Other strains are capable of cometabolic degradation after growth on THF, propane, and toluene. Based on intermediates identified during degradation, 1,4-dioxane is likely hydroxylated at an ether-bond-associated carbon atom by monooxygenases, resulting in spontaneous oxidizion and ring cleavage to form 2-hydroxyethoxyacetate. A second monooxygenase attack at either the ortho or para position with respect to the carboxylic acid moiety yields a mixture of two dihydroxyethoxyacetates. Spontaneous protonation of the hemiacetal bond results in the progressive formation of various small organic molecules including ethylene gylcol, glyoxylate, glycoaldehyde, oxalate (not shown), and glycolate ([http://www.ncbi.nlm.nih.gov/pubmed/18044507|Mahendra et al., 2007]). The fungus Cordyceps sinensis is able to use 1,4-Dioxane as a sole source of carbon. 1,4-Dioxane is converted to two molecules of ethylene glycol via the proposed formation of two hemiacetals at one side of the dioxane molecule by etherase-type reactions ([http://www.ncbi.nlm.nih.gov/pubmed/15746326|Nakamiya et al., 2005]). Ethylene glycol is degraded via intermediary metabolism. Extracellular fungal peroxygenases have also been shown to oxidatively cleave a diverse set of low molecular weight ethers including 1,4-dioxane ([http://www.ncbi.nlm.nih.gov/pubmed/19713216|Kinne et al., 2009]).

Transformation steps:
1. 1,4-Dioxane (C1COCCO1) => Ethylene Glycol (C(CO)O)
2. 1,4-Dioxane (C1COCCO1) => Dioxanone (C1COC(=O)CO1)
3. Dioxanone (C1COC(=O)CO1) => 2-Hydroxyethoxyacetate (C(COCC(=O)[O-])O)
4. 2-Hydroxyethoxyacetate (C(COCC(=O)[O-])O) => p-Dihydroxyethoxyacetate (C(C(O)OCC(=O)[O-])O)
5. 2-Hydroxyethoxyacetate (C(COCC(=O)[O-])O) => o-Dihydroxethoxyacetate (C(COC(C(=O)[O-])O)O)
6. p-Dihydroxyethoxyacetate (C(C(O)OCC(=O)[O-])O) => Glycolate (C(C(=O)[O-])O)
7. o-Dihydroxethoxyacetate (C(COC(C(=O)[O-])O)O) => Glyoxylate (C(=O)C(=O)[O-])